Pathway figure: Simplified metabolic pathway of secondary metabolites showing significant differences under Pi‐deficient and Pi‐sufficient conditions
Paper: Metabolite profiling and genome‐wide association studies reveal response mechanisms of phosphorus deficiency in maize seedling. Bowen Luo, et al. Plant J. 2019 Mar;97(5):947-969. PMC6850195, F3

Caption: Simplified metabolic pathway of secondary metabolites showing significant differences under Pi‐deficient and Pi‐sufficient conditions. The shikimate‐derived secondary synthesis pathway follows Maeda and Dudareva (). AS, anthranilate synthase; CM, chorismate mutase.
